Drug: Tetracosactide acetate (JAN)
KEGG drug D02105
Also called: Cortrosyn (TN)

[Properties]
Formula: C136H210N40O31S. (C2H4O2)x
Type: Modified peptide

[Efficacy]
Diagnostic (adrenocortical function), Melanocortin 2 receptor agonist

[Targets]
MC2R

[Pathways of the targets]
Neuroactive ligand-receptor interaction (hsa04080)
Aldosterone synthesis and secretion (hsa04925)
Cortisol synthesis and secretion (hsa04927)

[Class]
Hormonal agent
DG01629  Adrenocorticotropic hormone (ACTH)

[Classification]
Anatomical Therapeutic Chemical (ATC) classification > H SYSTEMIC HORMONAL PREPARATIONS, EXCL. SEX HORMONES AND INSULINS > H01 PITUITARY AND HYPOTHALAMIC HORMONES AND ANALOGUES > H01A ANTERIOR PITUITARY LOBE HORMONES AND ANALOGUES > H01AA ACTH > H01AA02 Tetracosactide
Therapeutic category of drugs in Japan > 2  Agents affecting individual organs > 24  Hormones > 241  Pituitary hormone preparations > 2411  ACTHs
Drug groups > Hormonal agent > DG01629  Adrenocorticotropic hormone (ACTH) > DG00493  Tetracosactide
Target-based classification of drugs > G Protein-coupled receptors > Rhodopsin family > Melanocortin > MC2R

[Comment]
Adrenocorticotropic hormone (ACTH)
Therapeutic category: 2411
ATC code: H01AA02
Chemical structure group: DG00493
Product (DG00493): D00284<US> D02105<JP>

[Cross-references]
CAS: 60189-34-6
PubChem: 7849166
NIKKAJI: J2.208.446A
